Relations of Homo sapiens EEF1DP4 in Comparative Toxicogenomics Database, through Pathway Commons

EEF1DP4 is affected by S-(1,2-dichlorovinyl)-L-cysteine [PMID 35811015]; acrylamide [PMID 32763439]; aristolochic acid A [PMID 33212167]; carcinogenic agent [PMID 22269147]; lipopolysaccharide [PMID 35811015]; mutagen [PMID 22269147].